Curated chemical-gene interactions, Comparative Toxicogenomics Database
Organism: Rattus norvegicus

Effects on cell and tissue processes:
- the compound results in increased response to DDT, in Plasma (PMID 6129299)

Compound: Peanut Oil (MeSH D000074241)
